Possible Homo sapiens genes, matched automatically to the figure's text: FADD, BID, BAX, APAF1, XIAP

Caption: Pro-apoptotic TRAIL signaling pathway. The TRAIL signaling pathway triggers apoptosis by binding to its receptors, forming the DISC. In type I cells, DISC formation activates caspase 8, initiating a complete caspase cascade, and inducing apoptosis. In type II cells, caspase 8 activation alone is insufficient due to inhibition by XIAP. To overcome this, caspase 8 cleaves BID, which activates BAX and BAK in the mitochondria, causing MOMP. MOMP releases SMAC, which relieves the inhibition of caspases by XIAP, allowing full caspase activation. Additionally, released cytochrome c forms an apoptosome with APAF1, activating caspase 9. This cascade enhances caspase 3 activation, leading to apoptosis. APAF1 = apoptotic protease activating factor 1, BID = BH3-interacting domain death agonist, DISC = death-inducing signaling complex, MOMP = mitochondrial outer membrane permeabilization, SMAC = second mitochondria-derived activator of caspases, tBID = truncated state of BID, TRAF = TNF receptor-associated factor, TRAIL = tumor necrosis factor-related apoptosis-inducing ligand, XIAP = X-linked inhibitor of apoptosis protein
Paper: Basic and applied research progress of TRAIL in hematologic malignancies. Sidong Zhang, et al. Blood Sci. 2025 Jun;7(2). PMC11902984, F1
Pathway figure: Pro-apoptotic TRAIL signaling pathway
